Fructose and mannose metabolism in Gloeocapsopsis dulcis
Subsystem of Moore2023 - Gloeocapsopsis dulcis model  (BioModels MODEL2303050001), a genome-scale metabolic model of Gloeocapsopsis dulcis. It holds 9 reactions.
The model assigns no subsystems; reactions are grouped by the KEGG pathway of their KEGG reaction, so a group may be only a fragment of its pathway.

1. GDP-L-fucose:NADP+ 4-oxidoreductase (3,5-epimerizing), EC 1.1.1.271
   NADP + GDP-L-fucose <=> NADPH + H+ + GDP-4-dehydro-D-rhamnose  (cytosol)

2. D-Mannitol:NAD+ 2-oxidoreductase, EC 1.1.1.11, 1.1.1.67
   NAD + D-Mannitol <=> NADH + H+ + D-Fructose  (cytosol)

3. D-Glucitol:NAD+ 2-oxidoreductase, EC 1.1.1.15, 1.1.1.14
   NAD + Sorbitol <=> NADH + H+ + D-Fructose  (cytosol)

4. D-glyceraldehyde-3-phosphate aldose-ketose-isomerase, EC 5.3.1.1
   Glyceraldehyde3-phosphate <=> Glycerone-phosphate  (cytosol)

5. D-Fructose 1-phosphate D-glyceraldehyde-3-phosphate-lyase, EC 4.1.2.13
   D-fructose-1-phosphate <=> Glycerone-phosphate + D-Glyceraldehyde  (cytosol)

6. D-Mannose 6-phosphate 1,6-phosphomutase, EC 5.4.2.8
   D-mannose-6-phosphate <=> D-Mannose1-phosphate  (cytosol)

7. GDP:D-mannose-1-phosphate guanylyltransferase, EC 2.7.7.22
   GDP + D-Mannose1-phosphate => Phosphate + GDP-mannose  (cytosol)

8. GDP-mannose 4,6-hydro-lyase (GDP-4-dehydro-6-deoxy-D-mannose-forming), EC 4.2.1.47
   GDP-mannose => H2O + GDP-4-dehydro-D-rhamnose  (cytosol)

9. GTP:alpha-D-mannose-1-phosphate guanylyltransferase, EC 2.7.7.13
   GTP + D-Mannose1-phosphate => PPi + GDP-mannose  (cytosol)